Pathway figure: Glycyrrhetinic acid biosynthetic pathway designed in engineered S
Paper: Metabolic Engineering for Glycyrrhetinic Acid Production in Saccharomyces cerevisiae. Ruobing Guan, et al. Front Bioeng Biotechnol. 2020;8:588255. PMC7710550, FIGURE 1

Caption: Glycyrrhetinic acid biosynthetic pathway designed in engineered S. cerevisiae. AACT, acetyl-CoA C-acetyltransferase; HMGS, 3-hydroxy-3- methylglutaryl-CoA synthase; HMGR, 3-hydroxy-3-methylglutaryl-CoA reductase; MK, mevalonate kinase; PMK, phosphomevalonate kinase; MDC, mevalonate diphosphate decarboxylase; GPP, geranyl diphosphate; GPPS, geranyl diphosphate synthase; IDI, isopentenyl-pyrophosphate delta isomerase; FPP, farnesyl diphosphate; FPPS, farnesyl diphosphate synthase; SQS, squalene synthase; SQE, squalene epoxidase; β-AS, β-amyrin synthase; CPR, cytochrome P450 reductase; GuGUAT, Glycyrrhiza uralensis UDP-dependent glucuronosyltransferases; MVA, mevalonic acid; MVAP, mevalonate phosphate; MVAPP, mevalonate diphosphate; IPP, isopentenyl pyrophosphate; DMAPP, dimethylallyl pyrophosphate.
